A compound

Properties
Formula: C5H11NO2
Exact mass: 117.0790
Mol weight: 117.15

This compound is Amyl nitrite.
KEGG compound C07457
Also called: Isoamyl nitrite

Comment
Same as: D00517

Cross-references
CAS: 110-46-3
PubChem: 9660
ChEBI: 2691
J-GLOBAL: J5.092J
